A biochemical reaction

[Equation]
N6-Acetyl-LL-2,6-diaminoheptanedioate + H2O <=> Acetate + LL-2,6-Diaminoheptanedioate

[Compounds]
H2O (C00001, H2O)
Acetate (C00033, C2H4O2)
LL-2,6-Diaminoheptanedioate (C00666, C7H14N2O4)
N6-Acetyl-LL-2,6-diaminoheptanedioate (C04390, C9H16N2O5)

[Substrate-product pairs]
LL-2,6-Diaminoheptanedioate / N6-Acetyl-LL-2,6-diaminoheptanedioate (RC00064)
Acetate / N6-Acetyl-LL-2,6-diaminoheptanedioate (RC00300)

[Pathways]
Lysine biosynthesis (map00300)
Metabolic pathways (map01100)
Biosynthesis of secondary metabolites (map01110)
Biosynthesis of amino acids (map01230)

[Modules]
Lysine biosynthesis, acetyl-DAP pathway, aspartate => lysine (M00525)

The reaction described above: N6-acetyl-LL-2,6-diaminoheptanedioate amidohydrolase
KEGG reaction R02733

[Enzymes]
N-acetyldiaminopimelate deacetylase (EC 3.5.1.47)

[Orthologs]
N-acetyldiaminopimelate deacetylase (dapL, K05823)

[Cross-references]
RHEA: 20408
